# hsa-miR-216b-5p

Organism: Mus musculus
Source: miRTarBase
Content: experimentally tested microRNA to target interactions; genes are those of the organism named

Weak evidence from HITS-CLIP聽, PMID 24038734 (1):
- Tecpr2 (tectonin beta-propeller repeat containing 2)
